ginsenoside Rg5
Homo sapiens, Comparative Toxicogenomics Database, MeSH C572381

Ginsenoside Rg5 results in increased expression of protein:
- ATG12, ATG5, BAX, BECN1, CCNB1, CDKN1A (PMID 38289222)

Ginsenoside Rg5 results in increased cleavage of protein:
- CASP3, CASP9, PARP1 (PMID 38289222)

Ginsenoside Rg5 results in decreased expression of protein:
- BCL2, SQSTM1 (PMID 38289222)

Interactions in context:
- ginsenoside Rg5 results in increased lipidation of and results in increased localization of MAP1LC3B protein (PMID 38289222)

Effects on cell and tissue processes:
- ginsenoside Rg5 results in increased negative regulation of cell cycle phase transition, in A549 Cells, Lung, Cell Line, Tumor (PMID 38289222)
- ginsenoside Rg5 results in increased negative regulation of cell population proliferation, in A549 Cells, Lung, Cell Line, Tumor (PMID 38289222)
- ginsenoside Rg5 results in increased positive regulation of apoptotic process, in A549 Cells, Lung, Cell Line, Tumor (PMID 38289222)
- ginsenoside Rg5 results in increased positive regulation of autophagy, in A549 Cells, Lung, Cell Line, Tumor (PMID 38289222)
